Hmga1, Hmga2 mouse PMID:24728959
GO-CAM causal activity model. Organism: Mus musculus.

Activities:
1. activity of Hmga1 [mutant phenotype: PMID 24728959]
   is causally upstream of or within glucose homeostasis [mutant phenotype: PMID 24728959]
2. activity of Hmga1 [mutant phenotype: PMID 24728959]
   is causally upstream of or within heart development [mutant phenotype: PMID 24728959]
3. activity of Hmga2 [mutant phenotype: PMID 24728959]
   is causally upstream of or within adipose tissue development [mutant phenotype: PMID 24728959]
4. activity of Hmga2 [genetic interaction, mutant phenotype: PMID 24728959]
   is causally upstream of or within multicellular organism growth [mutant phenotype: PMID 24728959]
5. activity of Hmga1 [genetic interaction: PMID 24728959]
   is causally upstream of or within multicellular organism growth [genetic interaction: PMID 24728959]

Gene products: Hmga1, Hmga2